Automatic matches of the figure's words to Homo sapiens gene names (unchecked): CDC42

Caption: General model for the production and utilization of activated Ste20. Based on results in this study, the model proposes that GTP-bound Cdc42 (presumably activated by its exchange factor, Cdc24) converts Ste20 to an active form (asterisk) by antagonizing the autoinhibitory influence of CRIB domain sequences in the Ste20 N terminus. As discussed in the text, this conversion is required for pheromone-dependent signaling, but there is no evidence that mating pheromones stimulate this conversion, and instead Cdc42-activated Ste20 is competent to signal even without prior exposure to pheromone. Therefore, pheromone-mediated activation of the Gβγ complex may promote signaling through the mating pathway by an existing pool of activated Ste20 kinase. The lifetime of activated Ste20 is unknown, as is the degree to which Ste20 activity requires continual interaction with Cdc42; evidence from other systems suggests that PAK autophosphorylation stabilizes the open conformation, allowing kinase activity to persist after dissociation of the GTPase (, ). The pathway leading to filamentous growth also requires activation of Ste20 by Cdc42. The question mark implies that while nutritional cues can trigger filamentous growth, they do not necessarily stimulate the Ste20-dependent filamentation MAP kinase cascade, as discussed previously (); instead, nutritional cues may primarily modulate a separate (protein kinase A) pathway that is required in parallel for filamentous growth (, ). Dashed-line arrows denote that Ste20 also functions in other cellular processes (e.g., regulation of actin, cell polarity, and osmoregulatory signaling); these likely also depend on activation by Cdc42, but little is known about Ste20 regulation during these events.
Paper: Cdc42 Regulation of Kinase Activity and Signaling by the Yeast p21-Activated Kinase Ste20. Rachel E. Lamson, et al. Mol Cell Biol. 2002 May;22(9):2939-2951. PMC133773, F7
Pathway figure: General model for the production and utilization of activated Ste20
